MRPL57: pathway-derived functional interactions
Reactome functional interaction network. Organism: Homo sapiens.

- MRPL57 is acted on by [catalysis, same complex, shared input] AURKAIP1, CHCHD1, DAP3, ERAL1, KGD4, MRPS10, MRPS11, MRPS12, MRPS14, MRPS15, MRPS16, MRPS17, MRPS18A, MRPS18B, MRPS18C, MRPS2, MRPS21, MRPS22, MRPS23, MRPS24, MRPS25, MRPS26, MRPS27, MRPS28, MRPS30, MRPS31, MRPS33, MRPS34, MRPS35, MRPS5, MRPS6, MRPS7, MRPS9, PTCD3.
- MRPL57 is acted on by [catalysis, shared input] MTIF2, MTIF3.
- MRPL57 is functionally linked, without direction, to [same complex, shared input] GFM1, GFM2, MRPL58, MRRF, MTRF1L, TUFM.
- MRPL57 is functionally linked, without direction, to [same complex] GADD45GIP1, MRPL1, MRPL10, MRPL11, MRPL12, MRPL13, MRPL14, MRPL15, MRPL16, MRPL17, MRPL18, MRPL19, MRPL2, MRPL20, MRPL21, MRPL22, MRPL23, MRPL24, MRPL27, MRPL28, MRPL3, MRPL30, MRPL32, MRPL33, MRPL34, MRPL35, MRPL36, MRPL37, MRPL38, MRPL39, MRPL4, MRPL40, MRPL41, MRPL42, MRPL43, MRPL44, MRPL45, MRPL46, MRPL47, MRPL48, MRPL49, MRPL50, MRPL51, MRPL52, MRPL53, MRPL54, MRPL55, MRPL9, OXA1L.